# The Treponema Porin Major Surface Protein (TP-MSP) Family (TC 1.B.38)

Transporter Classification Database family. Class 1: Channels/Pores; subclass 1.B: β-Barrel Porins.

MSP is a 53 kDa (474 aa) surface antigen in the outer sheath of Treponema denticola. It is an adhesin, but additionally it has been purified to homogeneity and reconstituted in black lipid membranes where it showed channel activity (Egli et al., 1993). It also induces channel activity in HeLa cell membranes (Mathers et al., 1996). The channel had a single conductance of 1.8 nS in 0.1 M KCl (estimated pore diameter of 3.4 nm), the largest porin channel documented in 1996. Electron microscopy suggested a regular hexagonal array in the membrane. Homologues are found in other Treponema species.

The Treponema denticola outer membrane lipoprotein-protease complex (Dentilisin) contributes to periodontal disease by degrading extracellular matrix components and disrupting intercellular host signaling pathways (Godovikova et al. 2011). prcB, located upstream of and cotranscribed with prcA and prtP, encodes a 22-kDa lipoprotein that interacts with PrtP and is required for its activity. PrcB migrates in native gels as part of a >400-kDa complex that includes PrtP and PrcA, as well as the major outer sheath protein Msp. Though it lacks the canonical ribosome binding site present upstream of both prcA and prtP, PrcB is present at levels similar to those of PrtP in whole-cell extracts. Immunofluorescence microscopy demonstrated cell surface exposure of the mature forms of PrtP, PrcA1, PrcB, and Msp. The 16-kDa N-terminal acylated fragment of PrtP (predicted to be released during activation of PrtP) was present in cell extracts but was detected neither in the purified active protease complex nor on the cell surface. PrcA2, detectable on the surface of Msp-deficient cells but not that of wild-type cells, coimmunoprecipitated with Msp. These results indicate that PrcB is a component of the outer membrane lipoprotein protease complex and that the Msp and PrcA2 interaction may mediate formation of a very-high-molecular-weight outer membrane complex (Godovikova et al. 2011).

The major outer sheath protein (Msp or MOSP) has a bipartite domain architecture and exists as periplasmic and outer membrane-spanning conformers (Anand et al. 2013). The Msp complex depolarized and increased the conductance of the HeLa cell membrane in a manner which was not strongly selective for Na+, K+, Ca2+, and Cl- ions. Cell-attached patches of HeLa cell membrane exposed to the Msp complex exhibited short-lived channels with a slope conductance of 0.4 nS in physiologically normal saline (Mathers et al. 1996). Pore-forming activities of recombinant Msp in black lipid model membrane assays and in HeLa cell membranes were similar to those reported for the native protein, supporting the hypothesis that Msp cytotoxicity is due to its pore-forming activity (Fenno et al. 1998). The oligomeric outer membrane-associated complex binds fibronectin and disrupts several intracellular responses.It may form a large-diameter β-barrel porin (Godovikova et al. 2019).

The transport reaction catalyzed by MSP is:

ions (non-selective)(periplasm) ions (out)